Automatic matches of the figure's words to Homo sapiens gene names (unchecked): FLCN, FNIP2, FNIP1, TSC1, TSC2, RHEB, RHO, EGFR, TFE3, STAT2, TFEB

Caption: Mechanism of action of FNIP1 in causing cancer. (A) Structural domains of FLCN and FNIP and their interacting proteins. (B) Inactive state of Rag C/D under FLCN depletion. (C) Additional pathways and cellular processes regulated by the FLCN/FNIP complex. (D) Mechanistic pathway of FLCN knockout. (E) FLCN-related pathways potentially leading to renal tumor formation under FLCN deficiency. Arrows indicate activation, and dots represent inhibition; if both symbols are present, the interaction is either conflicting or unclear. AMPK, Adenosine 5′-monophosphate (AMP)-activated protein kinase; CAMKK2, Calcium/calmodulin-dependent protein kinase kinase 2; ERRα, Estrogen Receptor alpha; FLCN, Folliculin; FBP, Fatty acid-binding protein; FNIP1, Folliculin Interacting Protein 1; GATOR1, GAP activity toward Rags 1; GAL9, Growth arrest-specific protein 9; GDP, guanosine diphosphate; PGC1α, Peroxisome proliferators-activated receptor γ coactivator l alpha; STRAD, STE20-related kinase adaptor protein; TAK1, Transforming growth factor beta-activated kinase 1; TSC1, Tuberous Sclerosis Complex 1; TSC2, Tuberous Sclerosis Complex; TCF12, Transcription Factor 12
Paper: Action and therapeutic targets of folliculin interacting protein 1: a novel signaling mechanism in redox regulation. Qingzhi Ran, et al. Front Cell Dev Biol. 2025;13(NA). PMC11936992, F6
Pathway figure: Action of FNIP1 in causing cancer
